# PID1
Organism: Homo sapiens
Identifier: Q7Z2X4
Protein name: PTB-containing, cubilin and LRP1-interacting protein

Regulation collected from pathway and interaction resources:
1. AR (Androgen receptor) regulates transcription of PID1 [HTRIdb; PMID 20610535]

Intercellular roles and location: intracellular